Type: synthetic organic, approved drug

Targets:
5-HT1A receptor [HTR1A] (agonist, full agonist; pKi 7.7; human; PMID 12388666)
5-HT1B receptor [HTR1B] (agonist, full agonist; pKi 6.3; human; PMID 12388666)
5-HT1D receptor [HTR1D] (agonist, partial agonist; pKi 8.1; human; PMID 12388666)
5-HT2A receptor [HTR2A] (agonist, full agonist; pKi 8.2; human; PMID 12388666)
5-HT2B receptor [HTR2B] (agonist, full agonist; pKi 8.9; human; PMID 12388666)
5-HT2C receptor [HTR2C] (agonist, full agonist; pKi 6.2; human; PMID 12388666)
α1A-adrenoceptor [ADRA1A] (antagonist; pKi 6.5; human; PMID 12388666)
α2A-adrenoceptor [ADRA2A] (antagonist; pKi 7.9; human; PMID 12388666)
α2B-adrenoceptor [ADRA2B] (antagonist; pKi 7.1; human; PMID 12388666)
α2C-adrenoceptor [ADRA2C] (antagonist; pKi 7.7; human; PMID 12388666)
D1 receptor [DRD1] (agonist, full agonist; pKi 6.7; human; PMID 12388666)
D2 receptor [DRD2] (agonist, partial agonist; pKi 9.0-9.2; human; PMID 12388666)
D3 receptor [DRD3] (agonist, partial agonist; pKi 9.1; human; PMID 12388666)
D4 receptor [DRD4] (agonist, partial agonist; pKi 7.3; human; PMID 12388666)
D5 receptor [DRD5] (agonist, full agonist; pKi 7.7; human; PMID 12388666)

Ligand: cabergoline